glucose-1-phosphatase
Rhea reaction RHEA:19933

Enzyme classification: EC 3.1.3.10, glucose-1-phosphatase
Equation: alpha-D-glucose 1-phosphate + H2O = D-glucose + phosphate
Left side:
- alpha-D-glucose 1-phosphate [α-D-glucose 1-phosphate(2−)]: CHEBI:58601; formula C6H11O9P, charge -2; SMILES O=P([O-])([O-])O[C@H]1O[C@H](CO)[C@@H](O)[C@H](O)[C@H]1O
- H2O [water]: CHEBI:15377; formula H2O, charge 0; SMILES O
Right side:
- D-glucose [D-glucopyranose]: CHEBI:4167; formula C6H12O6, charge 0; SMILES OC[C@H]1OC(O)[C@H](O)[C@@H](O)[C@@H]1O
- phosphate [hydrogenphosphate]: CHEBI:43474; formula HO4P, charge -2; SMILES O=P([O-])([O-])O
Reaction SMILES (left to right): O=P([O-])([O-])O[C@H]1O[C@H](CO)[C@@H](O)[C@H](O)[C@H]1O.[H]O[H]>>OC[C@H]1OC(O)[C@H](O)[C@@H](O)[C@@H]1O.O=P([O-])([O-])O
Status: approved, chemically balanced.
Gene Ontology function: GO:0008877 glucose-1-phosphatase activity
Cross-references: EcoCyc GLUCOSE-1-PHOSPHAT-RXN; MetaCyc GLUCOSE-1-PHOSPHAT-RXN; KEGG R00304

Enzymes curated in Swiss-Prot (14 proteins, 11 organisms):
- Escherichia coli (strain K12): yihX, Alpha-D-glucose 1-phosphate phosphatase YihX (P0A8Y3; experimental; PMID:16990279, PMID:25484615); agp, Glucose-1-phosphatase (P19926)
- Homo sapiens (Human): IMPA2, Inositol monophosphatase 2 (O14732; physiological direction left-to-right; experimental; PMID:17068342); IMPA1, Inositol monophosphatase 1 (P29218; physiological direction left-to-right; experimental; PMID:17068342)
- Bos taurus (Bovine): IMPA1, Inositol monophosphatase 1 (P20456; physiological direction left-to-right; by similarity)
- Mus musculus (Mouse): Impa1, Inositol monophosphatase 1 (O55023; physiological direction left-to-right; by similarity); Impa2, Inositol monophosphatase 2 (Q91UZ5; physiological direction left-to-right; by similarity)
- Pongo abelii (Sumatran orangutan) (Pongo pygmaeus abelii): IMPA1, Inositol monophosphatase 1 (Q5R4X0; physiological direction left-to-right; by similarity)
- Providencia rettgeri: agp, Glucose-1-phosphatase (Q52309)
- Rattus norvegicus (Rat): Impa1, Inositol monophosphatase 1 (P97697; physiological direction left-to-right; by similarity)
- Salmonella typhimurium (strain LT2 / SGSC1412 / ATCC 700720): agp, Glucose-1-phosphatase (O33921)
- Shigella flexneri: yihX, Alpha-D-glucose-1-phosphate phosphatase YihX (P0A8Y4; by similarity)
- Sus scrofa (Pig): IMPA1, Inositol monophosphatase 1 (O77591; physiological direction left-to-right; by similarity)
- Xenopus laevis (African clawed frog): impa1, Inositol monophosphatase 1 (P29219; physiological direction left-to-right; by similarity)

Literature: PMID:16990279, PMID:13249953, PMID:25484615, PMID:13839934
